uncharacterized protein
KEGG ortholog K09962

Functional classification:
- KEGG Orthology (KO) > Not Included in Pathway or Brite > Poorly characterized > Function unknown

Cross-references:
- COG: COG3575
